MNXR116174: NADPH:quinone reductase

Reaction: H(+) + 2 a quinone + NADPH = NADP(+) + 2 a semiquinone
Mass and charge balanced.
Compounds:
- H(+) (MNXM1; mnx:PROTON), H, charge 1, SMILES [H+]
- a quinone (MNXM2499; metacycM:Quinones), C6O2*4, charge 0, SMILES [*]C1=C([*])C(=O)C([*])=C([*])C1=O
- NADPH (MNXM738702; chebi:57783), C21H26N7O17P3, charge -4, SMILES NC(=O)C1=CN([C@@H]2O[C@H](COP(=O)([O-])OP(=O)([O-])OC[C@H]3O[C@@H](N4C=NC5=C4N=CN=C5N)[C@H](OP(=O)([O-])[O-])[C@@H]3O)[C@@H](O)[C@H]2O)C=CC1
- NADP(+) (MNXM5; chebi:58349), C21H25N7O17P3, charge -3, SMILES NC(=O)C1=CC=C[N+]([C@@H]2O[C@H](COP(=O)([O-])OP(=O)([O-])OC[C@H]3O[C@@H](N4C=NC5=C4N=CN=C5N)[C@H](OP(=O)([O-])[O-])[C@@H]3O)[C@@H](O)[C@H]2O)=C1
- a semiquinone (MNXM730658; metacycM:Semiquinones), C6HO2*4, charge 0, SMILES [*]C1=C([*])C(O)=C([*])C([*])=C1[O]
EC numbers: 1.6.5.5 (NADPH:quinone reductase)

The same reaction in each source database:
- MetaCyc QOR-RXN: NADPH + 2 a quinone + H+ => NADP+ + 2 a semiquinone
